RHEA:85971: 4-methylpentan-1-ol + hexadecanoyl-CoA = 4-methylpentyl hexadecanoate + CoA

Participants:
- 4-methylpentan-1-ol: CHEBI:63910; formula C6H14O, charge 0; SMILES CC(C)CCCO
- hexadecanoyl-CoA [palmitoyl-CoA(4−)]: CHEBI:57379; formula C37H62N7O17P3S, charge -4; SMILES CCCCCCCCCCCCCCCC(=O)SCCNC(=O)CCNC(=O)[C@H](O)C(C)(C)COP(=O)([O-])OP(=O)([O-])OC[C@H]1O[C@@H](n2cnc3c(N)ncnc32)[C@H](O)[C@@H]1OP(=O)([O-])[O-]
- 4-methylpentyl hexadecanoate: CHEBI:235327; formula C22H44O2, charge 0; SMILES CCCCCCCCCCCCCCCC(=O)OCCCC(C)C
- CoA [coenzyme A(4−)]: CHEBI:57287; formula C21H32N7O16P3S, charge -4; SMILES CC(C)(COP(=O)([O-])OP(=O)([O-])OC[C@H]1O[C@@H](n2cnc3c(N)ncnc32)[C@H](O)[C@@H]1OP(=O)([O-])[O-])[C@@H](O)C(=O)NCCC(=O)NCCS
Reaction SMILES (left to right): CC(C)CCCO.CCCCCCCCCCCCCCCC(=O)SCCNC(=O)CCNC(=O)[C@H](O)C(C)(C)COP(=O)([O-])OP(=O)([O-])OC[C@H]1O[C@@H](N2C=NC3=C2N=CN=C3N)[C@H](O)[C@@H]1OP(=O)([O-])[O-]>>CCCCCCCCCCCCCCCC(=O)OCCCC(C)C.CC(C)(COP(=O)([O-])OP(=O)([O-])OC[C@H]1O[C@@H](N2C=NC3=C2N=CN=C3N)[C@H](O)[C@@H]1OP(=O)([O-])[O-])[C@@H](O)C(=O)NCCC(=O)NCCS
Status: approved, chemically balanced.
Specific form of: a medium-chain primary fatty alcohol + a fatty acyl-CoA = a medium-chain alcohol wax ester + CoA (RHEA:85935)

Literature: PMID:17323080
